# Androsterone (made or released through Hsd17b6)
Organism: Mus musculus

Receptors in cell-cell communication lists:
1. Nr1h4 (Bile acid receptor): listed by CellChatDB v2; Androsterone signalling; non-protein signaling